Organism: Saccharolobus islandicus (strain M.16.27) (Sulfolobus islandicus)

Member: 3-phosphoshikimate 1-carboxyvinyltransferase, gene aroA (M1627_1911), UniProt C3MZF0, EC 2.5.1.19
  3-phosphoshikimate + phosphoenolpyruvate => 5-O-(1-carboxyvinyl)-3-phosphoshikimate + phosphate [RHEA:21256]
  Location: Cytoplasm
  Function: Catalyzes the transfer of the enolpyruvyl moiety of phosphoenolpyruvate (PEP) to the 5-hydroxyl of shikimate-3-phosphate (S3P) to produce enolpyruvyl shikimate-3-phosphate and inorganic phosphate.
  Evidence for the pathway: by sequence model

Sub-pathway: chorismate from D-erythrose 4-phosphate and phosphoenolpyruvate
Step 4 of 7: Shikimate dehydrogenase (NADP(+)), gene aroE (M1627_1914), UniProt C3MZF3, EC 1.1.1.25
  shikimate + NADP(+) = 3-dehydroshikimate + NADPH + H(+) [RHEA:17737]
  Function: Involved in the biosynthesis of the chorismate, which leads to the biosynthesis of aromatic amino acids. Catalyzes the reversible NADPH linked reduction of 3-dehydroshikimate (DHSA) to yield shikimate (SA).
  Evidence for the pathway: by sequence model
Step 7 of 7: Chorismate synthase, gene aroC (M1627_1913), UniProt C3MZF2, EC 4.2.3.5
  5-O-(1-carboxyvinyl)-3-phosphoshikimate = chorismate + phosphate [RHEA:21020]
  Cofactors: FMNH2
  Evidence for the pathway: by sequence model

Pathway: chorismate biosynthesis (metabolic intermediate biosynthesis) in Saccharolobus islandicus (strain M.16.27) (Sulfolobus islandicus).
